# phosphocarrier protein NPr
KEGG ortholog K08485
Symbol: ptsO, npr

## Pathways
* Phosphotransferase system (PTS) (map02060)

## Functional classification
* KEGG Orthology (KO) > Brite Hierarchies > Protein families: signaling and cellular processes > Transporters
* Transporters > Phosphotransferase system (PTS) > Enzyme I and HPr > Phosphocarrier protein HPr

## Genes in model organisms
* Escherichia coli K-12 MG1655: npr
* Pseudomonas aeruginosa PAO1: PA4466

## Cross-references
* COG: COG1925

## References
* Rabus R et al. Enzyme I(Ntr) from Escherichia coli. A novel enzyme of the phosphoenolpyruvate-dependent phosphotransferase system exhibiting strict specificity for its phosphoryl acceptor, NPr. J Biol Chem 274:26185-91 (1999) doi:10.1074/jbc.274.37.26185
